Organism: Acidovorax sp. JS42
Source: RegPrecise 3
Regulator type: Transcription factor
Regulation mode: activator
Size: 9 genes in 5 operons
Method: comparative genomics reconstruction; positions are relative to the first gene's start codon

Regulated operons:
- cadA-PF01841. Site: ACTCTATACCCACTTCAGGGT at -34 (score 5.5). Genes: cadA (Ajs_1335): Lead, cadmium, zinc and mercury transporting ATPase (EC 3.6.3.3); PF01841 (Ajs_1334): Transglutaminase-like protein.
- cadA-lspA. Site: ACTCTATAGTAACTATAGAGT at -61 (score 6.3). Genes: cadA (Ajs_1242): Lead, cadmium, zinc and mercury transporting ATPase (EC 3.6.3.3); lspA (Ajs_1243): Lipoprotein signal peptidase (EC 3.4.23.36).
- pbrR-pbrT. Site: ACTCTATAGTTACTATAGAGT at -54 (score 6.3). Genes: pbrR (Ajs_1241): Lead resistance transcriptional regulator, MerR family; pbrT (Ajs_1240): Pb(II) uptake protein, ILT family.
- czcD-lspA. Site: ACATTATAGCTACTATATAGT at -61 (score 5.2). Genes: czcD (Ajs_3474): Co/Zn/Cd efflux protein; lspA (Ajs_3473): Lipoprotein signal peptidase (EC 3.4.23.36).
- cadA. Site: ACCTTGGAGTGGCTTCAAGGT at -34 (score 5.7). Genes: cadA (Ajs_2594): Lead, cadmium, zinc and mercury transporting ATPase (EC 3.6.3.3).

Regulon: CadR-PbrR regulon
Biological process: Lead resistance; Cadmium resistance
Effector: Lead ion, (Pb2+); Cadmium, ion (Cd2+)
Regulator family: MerR
Regulator locus tag: Ajs_1336, Ajs_1241, Ajs_1851, Ajs_2593
Regulog: CadR-PbrR - Comamonadaceae
